MIBiG BGC0001757: rhabduscin

Organism: Xenorhabdus nematophila ATCC 19061 (NCBI taxon 406817)
Biosynthetic class: other
Locus: FN667742.1, positions 1086139-1089360
Annotation: completeness unknown, quality questionable.

Compounds
- rhabduscin: C17H20N2O5, 332.1372 Da; SMILES C[C@H]1[C@H]([C@H]([C@@H]([C@H](O1)OC2=CC=C(C=C2)/C=C/[N+]#[C-])O)O)NC(=O)C; database ids pubchem:102453304

Genes, in cluster order
- XNC1_1221 (CBJ89292.1): Pyoverdine biosynthesis protein. predicted role: biosynthetic, additional; domains DIT1_PvcA
- XNC1_1222 (CBJ89293.1): Pyoverdine biosynthesis protein. predicted role: biosynthetic, additional; domain order TauD
- XNC1_1223 (CBJ89294.1): conserved hypothetical protein. predicted role: biosynthetic, additional; domains MGT

References: PMID 20022247